Pathway: CDP-diacylglycerol degradation
Organism: Salmonella enteritidis PT4 (strain P125109)

Class: Phospholipid metabolism

Sub-pathway: phosphatidate from CDP-diacylglycerol
Step 1 of 1: CDP-diacylglycerol pyrophosphatase, gene cdh (SEN3854), UniProt B5QWZ7, EC 3.6.1.26
  a CDP-1,2-diacyl-sn-glycerol + H2O = a 1,2-diacyl-sn-glycero-3-phosphate + CMP + 2 H(+) [RHEA:15221]
  Location: Cell inner membrane; Single-pass membrane protein
  Evidence for the pathway: by sequence model
